Organism: Homo sapiens
Source: DisGeNet, disease

Members (2):
- HLA-DQA1, HLA-DQB1

Category: Megaesophagus